Kinetic measurements of one enzymatic reaction
Homo sapiens: 1-acylglycerol-3-phosphate O-acyltransferase (EC 2.3.1.51), LCLAT1 (Q6UWP7). Source: The microsomal cardiolipin remodeling enzyme acyl-CoA lysocardiolipin acyltransferase is an acyltransferase of multiple anionic lysophospholipids (PMID 19075029).
  forward direction; recombinant; pH 7.5, 22 °C; Vmax/Km(Stearoyl-CoA) 0.8405 l g^-1 s^-1, concentration(unknown compound) 0.05 mg/ml, Vmax 5.883e-05 mol s^-1 g^-1, concentration(1-Palmitoyl-2-lysophosphatidylglycerol) 0.0002 M, Km(Stearoyl-CoA) 7e-05 M

Reaction: Stearoyl-CoA + 1-Palmitoyl-2-lysophosphatidylglycerol <-> Coenzyme A + 1-Palmitoyl-2-stearoyl phosphatidylglycerol (SABIO-RK)